Organism: Homo sapiens

Subunits:
Importin-13 (IPO13, UniProt O94829). Functions in nuclear protein import as nuclear transport receptor. Serves as receptor for nuclear localization signals (NLS) in cargo substrates. Is thought to mediate docking of the importin/substrate complex to the nuclear pore complex (NPC) through binding to nucleoporin and the complex is subsequently translocated through the pore by an energy requiring, Ran- dependent mechanism. At the nucleoplasmic side of the NPC, Ran binds to the importin, the importin/substrate complex dissociates and importin is re-exported from the nucleus to the cytoplasm where GTP hydrolysis releases Ran. The directionality of nuclear import is thought to be conferred by an asymmetric distribution of the GTP- and GDP-bound forms of Ran between the cytoplasm and nucleus. Mediates the nuclear import of UBC9, the RBM8A/MAGOH complex, PAX6 and probably other members of the paired homeobox family. Also mediates nuclear export of eIF-1A, and the cytoplasmic release of eIF-1A is triggered by the loading of import substrates onto IPO13
Protein mago nashi homolog (MAGOH, UniProt P61326). Core component of the splicing-dependent multiprotein exon junction complex (EJC) deposited at splice junctions on mRNAs. The EJC is a dynamic structure consisting of core proteins and several peripheral nuclear and cytoplasmic associated factors that join the complex only transiently either during EJC assembly or during subsequent mRNA metabolism. The EJC marks the position of the exon-exon junction in the mature mRNA for the gene expression machinery and the core components remain bound to spliced mRNAs throughout all stages of mRNA metabolism thereby influencing downstream processes including nuclear mRNA export, subcellular mRNA localization, translation efficiency and nonsense-mediated mRNA decay (NMD). The MAGOH-RBM8A heterodimer inhibits the ATPase activity of EIF4A3, thereby trapping the ATP-bound EJC core onto spliced mRNA in a stable conformation. The MAGOH-RBM8A heterodimer interacts with the EJC key regulator WIBG/PYM leading to EJC disassembly in the cytoplasm and translation enhancement of EJC-bearing spliced mRNAs by recruiting them to the ribosomal 48S preinitiation complex. Involved in the splicing modulation of BCL2L1/Bcl-X (and probably other apoptotic genes); specifically inhibits formation of proapoptotic isoforms such as Bcl-X(S); the function is different from the established EJC assembly.
RNA-binding protein 8A (RBM8A, UniProt Q9Y5S9). Core component of the splicing-dependent multiprotein exon junction complex (EJC) deposited at splice junctions on mRNAs. The EJC is a dynamic structure consisting of core proteins and several peripheral nuclear and cytoplasmic associated factors that join the complex only transiently either during EJC assembly or during subsequent mRNA metabolism. The EJC marks the position of the exon-exon junction in the mature mRNA for the gene expression machinery and the core components remain bound to spliced mRNAs throughout all stages of mRNA metabolism thereby influencing downstream processes including nuclear mRNA export, subcellular mRNA localization, translation efficiency and nonsense-mediated mRNA decay (NMD). The MAGOH-RBM8A heterodimer inhibits the ATPase activity of EIF4A3, thereby trapping the ATP-bound EJC core onto spliced mRNA in a stable conformation. The MAGOH-RBM8A heterodimer interacts with the EJC key regulator WIBG/PYM leading to EJC disassembly in the cytoplasm and translation enhancement of EJC-bearing spliced mRNAs by recruiting them to the ribosomal 48S preinitiation complex. Its removal from cytoplasmic mRNAs requires translation initiation from EJC-bearing spliced mRNAs. Associates preferentially with mRNAs produced by splicing. Does not interact with pre-mRNAs, introns, or mRNAs produced from intronless cDNAs. Associates with both nuclear mRNAs and newly exported cytoplasmic mRNAs. The MAGOH-RBM8A heterodimer is a component of the nonsense mediated decay (NMD) pathway. Involved in the splicing modulation of BCL2L1/Bcl-X (and probably other apoptotic genes); specifically inhibits formation of proapoptotic isoforms such as Bcl-X(S); the function is different from the established EJC assembly.

Enzyme or complex: IPO13-RBM8A-MAGOH complex